Curated chemical-gene interactions, Comparative Toxicogenomics Database (part 19 of 110)
Organism: Homo sapiens

- [NOG protein co-treated with Phenylmercuric Acetate co-treated with the compound co-treated with 4-(5-benzo(1,3)dioxol-5-yl-4-pyridin-2-yl-1H-imidazol-2-yl)benzamide] results in decreased expression of CNBD2 mRNA (PMID 27188386)
- [NOG protein co-treated with mercuric bromide co-treated with the compound co-treated with 4-(5-benzo(1,3)dioxol-5-yl-4-pyridin-2-yl-1H-imidazol-2-yl)benzamide] results in decreased expression of CNFN mRNA (PMID 27188386)
- [NOG protein co-treated with p-Chloromercuribenzoic Acid co-treated with the compound co-treated with 4-(5-benzo(1,3)dioxol-5-yl-4-pyridin-2-yl-1H-imidazol-2-yl)benzamide] results in decreased expression of CNFN mRNA (PMID 27188386)
- [NOG protein co-treated with Phenylmercuric Acetate co-treated with the compound co-treated with 4-(5-benzo(1,3)dioxol-5-yl-4-pyridin-2-yl-1H-imidazol-2-yl)benzamide] results in decreased expression of CNFN mRNA (PMID 27188386)
- [NOG protein co-treated with belinostat co-treated with the compound co-treated with 4-(5-benzo(1,3)dioxol-5-yl-4-pyridin-2-yl-1H-imidazol-2-yl)benzamide] results in decreased expression of CNKSR2 mRNA (PMID 27188386)
- [NOG protein co-treated with entinostat co-treated with the compound co-treated with 4-(5-benzo(1,3)dioxol-5-yl-4-pyridin-2-yl-1H-imidazol-2-yl)benzamide] results in decreased expression of CNKSR2 mRNA (PMID 27188386)
- [NOG protein co-treated with mercuric bromide co-treated with the compound co-treated with 4-(5-benzo(1,3)dioxol-5-yl-4-pyridin-2-yl-1H-imidazol-2-yl)benzamide] results in decreased expression of CNKSR2 mRNA (PMID 27188386)
- [NOG protein co-treated with Panobinostat co-treated with the compound co-treated with 4-(5-benzo(1,3)dioxol-5-yl-4-pyridin-2-yl-1H-imidazol-2-yl)benzamide] results in decreased expression of CNKSR2 mRNA (PMID 27188386)
- [NOG protein co-treated with p-Chloromercuribenzoic Acid co-treated with the compound co-treated with 4-(5-benzo(1,3)dioxol-5-yl-4-pyridin-2-yl-1H-imidazol-2-yl)benzamide] results in decreased expression of CNKSR2 mRNA (PMID 27188386)
- [NOG protein co-treated with Phenylmercuric Acetate co-treated with the compound co-treated with 4-(5-benzo(1,3)dioxol-5-yl-4-pyridin-2-yl-1H-imidazol-2-yl)benzamide] results in decreased expression of CNKSR2 mRNA (PMID 27188386)
- [NOG protein co-treated with trichostatin A co-treated with the compound co-treated with 4-(5-benzo(1,3)dioxol-5-yl-4-pyridin-2-yl-1H-imidazol-2-yl)benzamide] results in decreased expression of CNKSR2 mRNA (PMID 27188386)
- [NOG protein co-treated with Valproic Acid co-treated with the compound co-treated with 4-(5-benzo(1,3)dioxol-5-yl-4-pyridin-2-yl-1H-imidazol-2-yl)benzamide] results in decreased expression of CNKSR2 mRNA (PMID 27188386)
- [NOG protein co-treated with Vorinostat co-treated with the compound co-treated with 4-(5-benzo(1,3)dioxol-5-yl-4-pyridin-2-yl-1H-imidazol-2-yl)benzamide] results in decreased expression of CNKSR2 mRNA (PMID 27188386)
- [NOG protein co-treated with trichostatin A co-treated with the compound co-treated with 4-(5-benzo(1,3)dioxol-5-yl-4-pyridin-2-yl-1H-imidazol-2-yl)benzamide] results in increased expression of CNKSR3 mRNA (PMID 27188386)
- [NOG protein co-treated with belinostat co-treated with the compound co-treated with 4-(5-benzo(1,3)dioxol-5-yl-4-pyridin-2-yl-1H-imidazol-2-yl)benzamide] results in increased expression of CNMD mRNA (PMID 27188386)
- [NOG protein co-treated with entinostat co-treated with the compound co-treated with 4-(5-benzo(1,3)dioxol-5-yl-4-pyridin-2-yl-1H-imidazol-2-yl)benzamide] results in increased expression of CNMD mRNA (PMID 27188386)
- [NOG protein co-treated with Panobinostat co-treated with the compound co-treated with 4-(5-benzo(1,3)dioxol-5-yl-4-pyridin-2-yl-1H-imidazol-2-yl)benzamide] results in increased expression of CNMD mRNA (PMID 27188386)
- [NOG protein co-treated with Phenylmercuric Acetate co-treated with the compound co-treated with 4-(5-benzo(1,3)dioxol-5-yl-4-pyridin-2-yl-1H-imidazol-2-yl)benzamide] results in decreased expression of CNMD mRNA (PMID 27188386)
- [NOG protein co-treated with trichostatin A co-treated with the compound co-treated with 4-(5-benzo(1,3)dioxol-5-yl-4-pyridin-2-yl-1H-imidazol-2-yl)benzamide] results in increased expression of CNMD mRNA (PMID 27188386)
- [NOG protein co-treated with Valproic Acid co-treated with the compound co-treated with 4-(5-benzo(1,3)dioxol-5-yl-4-pyridin-2-yl-1H-imidazol-2-yl)benzamide] results in increased expression of CNMD mRNA (PMID 27188386)
- [NOG protein co-treated with Valproic Acid co-treated with the compound co-treated with 4-(5-benzo(1,3)dioxol-5-yl-4-pyridin-2-yl-1H-imidazol-2-yl)benzamide] results in increased expression of CNNM2 mRNA (PMID 27188386)
- [NOG protein co-treated with entinostat co-treated with the compound co-treated with 4-(5-benzo(1,3)dioxol-5-yl-4-pyridin-2-yl-1H-imidazol-2-yl)benzamide] results in decreased expression of CNOT3 mRNA (PMID 27188386)
- [NOG protein co-treated with methylmercuric chloride co-treated with the compound co-treated with 4-(5-benzo(1,3)dioxol-5-yl-4-pyridin-2-yl-1H-imidazol-2-yl)benzamide] results in increased expression of CNOT3 mRNA (PMID 27188386)
- [NOG protein co-treated with Valproic Acid co-treated with the compound co-treated with 4-(5-benzo(1,3)dioxol-5-yl-4-pyridin-2-yl-1H-imidazol-2-yl)benzamide] results in decreased expression of CNOT3 mRNA (PMID 27188386)
- [NOG protein co-treated with mercuric bromide co-treated with the compound co-treated with 4-(5-benzo(1,3)dioxol-5-yl-4-pyridin-2-yl-1H-imidazol-2-yl)benzamide] results in decreased expression of CNOT4 mRNA (PMID 27188386)
- [NOG protein co-treated with Panobinostat co-treated with the compound co-treated with 4-(5-benzo(1,3)dioxol-5-yl-4-pyridin-2-yl-1H-imidazol-2-yl)benzamide] results in decreased expression of CNOT4 mRNA (PMID 27188386)
- [NOG protein co-treated with Phenylmercuric Acetate co-treated with the compound co-treated with 4-(5-benzo(1,3)dioxol-5-yl-4-pyridin-2-yl-1H-imidazol-2-yl)benzamide] results in decreased expression of CNOT4 mRNA (PMID 27188386)
- [NOG protein co-treated with trichostatin A co-treated with the compound co-treated with 4-(5-benzo(1,3)dioxol-5-yl-4-pyridin-2-yl-1H-imidazol-2-yl)benzamide] results in decreased expression of CNOT4 mRNA (PMID 27188386)
- [NOG protein co-treated with Valproic Acid co-treated with the compound co-treated with 4-(5-benzo(1,3)dioxol-5-yl-4-pyridin-2-yl-1H-imidazol-2-yl)benzamide] results in decreased expression of CNOT4 mRNA (PMID 27188386)
- [NOG protein co-treated with trichostatin A co-treated with the compound co-treated with 4-(5-benzo(1,3)dioxol-5-yl-4-pyridin-2-yl-1H-imidazol-2-yl)benzamide] results in increased expression of CNOT6L mRNA (PMID 27188386)
- [NOG protein co-treated with Valproic Acid co-treated with the compound co-treated with 4-(5-benzo(1,3)dioxol-5-yl-4-pyridin-2-yl-1H-imidazol-2-yl)benzamide] results in increased expression of CNOT6L mRNA (PMID 27188386)
- [NOG protein co-treated with entinostat co-treated with the compound co-treated with 4-(5-benzo(1,3)dioxol-5-yl-4-pyridin-2-yl-1H-imidazol-2-yl)benzamide] results in increased expression of CNPY2 mRNA (PMID 27188386)
- [NOG protein co-treated with trichostatin A co-treated with the compound co-treated with 4-(5-benzo(1,3)dioxol-5-yl-4-pyridin-2-yl-1H-imidazol-2-yl)benzamide] results in increased expression of CNPY2 mRNA (PMID 27188386)
- [NOG protein co-treated with Phenylmercuric Acetate co-treated with the compound co-treated with 4-(5-benzo(1,3)dioxol-5-yl-4-pyridin-2-yl-1H-imidazol-2-yl)benzamide] results in decreased expression of CNPY3 mRNA (PMID 27188386)
- [NOG protein co-treated with Phenylmercuric Acetate co-treated with the compound co-treated with 4-(5-benzo(1,3)dioxol-5-yl-4-pyridin-2-yl-1H-imidazol-2-yl)benzamide] results in increased expression of CNR1 mRNA (PMID 27188386)
- [NOG protein co-treated with entinostat co-treated with the compound co-treated with 4-(5-benzo(1,3)dioxol-5-yl-4-pyridin-2-yl-1H-imidazol-2-yl)benzamide] results in increased expression of CNRIP1 mRNA (PMID 27188386)
- [NOG protein co-treated with Panobinostat co-treated with the compound co-treated with 4-(5-benzo(1,3)dioxol-5-yl-4-pyridin-2-yl-1H-imidazol-2-yl)benzamide] results in increased expression of CNRIP1 mRNA (PMID 27188386)
- [NOG protein co-treated with Phenylmercuric Acetate co-treated with the compound co-treated with 4-(5-benzo(1,3)dioxol-5-yl-4-pyridin-2-yl-1H-imidazol-2-yl)benzamide] results in decreased expression of CNRIP1 mRNA (PMID 27188386)
- [NOG protein co-treated with trichostatin A co-treated with the compound co-treated with 4-(5-benzo(1,3)dioxol-5-yl-4-pyridin-2-yl-1H-imidazol-2-yl)benzamide] results in increased expression of CNRIP1 mRNA (PMID 27188386)
- [NOG protein co-treated with Valproic Acid co-treated with the compound co-treated with 4-(5-benzo(1,3)dioxol-5-yl-4-pyridin-2-yl-1H-imidazol-2-yl)benzamide] results in increased expression of CNRIP1 mRNA (PMID 27188386)
- [NOG protein co-treated with Vorinostat co-treated with the compound co-treated with 4-(5-benzo(1,3)dioxol-5-yl-4-pyridin-2-yl-1H-imidazol-2-yl)benzamide] results in increased expression of CNRIP1 mRNA (PMID 27188386)
- [NOG protein co-treated with Phenylmercuric Acetate co-treated with the compound co-treated with 4-(5-benzo(1,3)dioxol-5-yl-4-pyridin-2-yl-1H-imidazol-2-yl)benzamide] results in decreased expression of CNST mRNA (PMID 27188386)
- [NOG protein co-treated with Valproic Acid co-treated with the compound co-treated with 4-(5-benzo(1,3)dioxol-5-yl-4-pyridin-2-yl-1H-imidazol-2-yl)benzamide] results in increased expression of CNTFR-AS1 mRNA (PMID 27188386)
- [NOG protein co-treated with Phenylmercuric Acetate co-treated with the compound co-treated with 4-(5-benzo(1,3)dioxol-5-yl-4-pyridin-2-yl-1H-imidazol-2-yl)benzamide] results in decreased expression of CNTLN mRNA (PMID 27188386)
- [NOG protein co-treated with trichostatin A co-treated with the compound co-treated with 4-(5-benzo(1,3)dioxol-5-yl-4-pyridin-2-yl-1H-imidazol-2-yl)benzamide] results in increased expression of CNTLN mRNA (PMID 27188386)
- [NOG protein co-treated with Valproic Acid co-treated with the compound co-treated with 4-(5-benzo(1,3)dioxol-5-yl-4-pyridin-2-yl-1H-imidazol-2-yl)benzamide] results in increased expression of CNTLN mRNA (PMID 27188386)
- [NOG protein co-treated with belinostat co-treated with the compound co-treated with 4-(5-benzo(1,3)dioxol-5-yl-4-pyridin-2-yl-1H-imidazol-2-yl)benzamide] results in increased expression of CNTN1 mRNA (PMID 27188386)
- [NOG protein co-treated with entinostat co-treated with the compound co-treated with 4-(5-benzo(1,3)dioxol-5-yl-4-pyridin-2-yl-1H-imidazol-2-yl)benzamide] results in increased expression of CNTN1 mRNA (PMID 27188386)
- [NOG protein co-treated with Panobinostat co-treated with the compound co-treated with 4-(5-benzo(1,3)dioxol-5-yl-4-pyridin-2-yl-1H-imidazol-2-yl)benzamide] results in increased expression of CNTN1 mRNA (PMID 27188386)
- [NOG protein co-treated with Valproic Acid co-treated with the compound co-treated with 4-(5-benzo(1,3)dioxol-5-yl-4-pyridin-2-yl-1H-imidazol-2-yl)benzamide] results in increased expression of CNTN1 mRNA (PMID 27188386)
- [NOG protein co-treated with mercuric bromide co-treated with the compound co-treated with 4-(5-benzo(1,3)dioxol-5-yl-4-pyridin-2-yl-1H-imidazol-2-yl)benzamide] results in decreased expression of CNTN2 mRNA (PMID 27188386)
- [NOG protein co-treated with Panobinostat co-treated with the compound co-treated with 4-(5-benzo(1,3)dioxol-5-yl-4-pyridin-2-yl-1H-imidazol-2-yl)benzamide] results in decreased expression of CNTN2 mRNA (PMID 27188386)
- [NOG protein co-treated with p-Chloromercuribenzoic Acid co-treated with the compound co-treated with 4-(5-benzo(1,3)dioxol-5-yl-4-pyridin-2-yl-1H-imidazol-2-yl)benzamide] results in decreased expression of CNTN2 mRNA (PMID 27188386)
- [NOG protein co-treated with Phenylmercuric Acetate co-treated with the compound co-treated with 4-(5-benzo(1,3)dioxol-5-yl-4-pyridin-2-yl-1H-imidazol-2-yl)benzamide] results in decreased expression of CNTN2 mRNA (PMID 27188386)
- [NOG protein co-treated with trichostatin A co-treated with the compound co-treated with 4-(5-benzo(1,3)dioxol-5-yl-4-pyridin-2-yl-1H-imidazol-2-yl)benzamide] results in decreased expression of CNTN2 mRNA (PMID 27188386)
- [NOG protein co-treated with Valproic Acid co-treated with the compound co-treated with 4-(5-benzo(1,3)dioxol-5-yl-4-pyridin-2-yl-1H-imidazol-2-yl)benzamide] results in decreased expression of CNTN2 mRNA (PMID 27188386)
- [NOG protein co-treated with belinostat co-treated with the compound co-treated with 4-(5-benzo(1,3)dioxol-5-yl-4-pyridin-2-yl-1H-imidazol-2-yl)benzamide] results in decreased expression of CNTN3 mRNA (PMID 27188386)
- [NOG protein co-treated with methylmercuric chloride co-treated with the compound co-treated with 4-(5-benzo(1,3)dioxol-5-yl-4-pyridin-2-yl-1H-imidazol-2-yl)benzamide] results in decreased expression of CNTN3 mRNA (PMID 27188386)
- [NOG protein co-treated with Vorinostat co-treated with the compound co-treated with 4-(5-benzo(1,3)dioxol-5-yl-4-pyridin-2-yl-1H-imidazol-2-yl)benzamide] results in increased expression of CNTN3 mRNA (PMID 27188386)
- [NOG protein co-treated with methylmercuric chloride co-treated with the compound co-treated with 4-(5-benzo(1,3)dioxol-5-yl-4-pyridin-2-yl-1H-imidazol-2-yl)benzamide] results in decreased expression of CNTN4 mRNA (PMID 27188386)
- [NOG protein co-treated with Phenylmercuric Acetate co-treated with the compound co-treated with 4-(5-benzo(1,3)dioxol-5-yl-4-pyridin-2-yl-1H-imidazol-2-yl)benzamide] results in increased expression of CNTN6 mRNA (PMID 27188386)
- [NOG protein co-treated with trichostatin A co-treated with the compound co-treated with 4-(5-benzo(1,3)dioxol-5-yl-4-pyridin-2-yl-1H-imidazol-2-yl)benzamide] results in decreased expression of CNTNAP2 mRNA (PMID 27188386)
- [NOG protein co-treated with Valproic Acid co-treated with the compound co-treated with 4-(5-benzo(1,3)dioxol-5-yl-4-pyridin-2-yl-1H-imidazol-2-yl)benzamide] results in decreased expression of CNTNAP2 mRNA (PMID 27188386)
- [NOG protein co-treated with mercuric bromide co-treated with the compound co-treated with 4-(5-benzo(1,3)dioxol-5-yl-4-pyridin-2-yl-1H-imidazol-2-yl)benzamide] results in decreased expression of CNTNAP3 mRNA (PMID 27188386)
- [NOG protein co-treated with p-Chloromercuribenzoic Acid co-treated with the compound co-treated with 4-(5-benzo(1,3)dioxol-5-yl-4-pyridin-2-yl-1H-imidazol-2-yl)benzamide] results in decreased expression of CNTNAP3 mRNA (PMID 27188386)
- [NOG protein co-treated with Phenylmercuric Acetate co-treated with the compound co-treated with 4-(5-benzo(1,3)dioxol-5-yl-4-pyridin-2-yl-1H-imidazol-2-yl)benzamide] results in decreased expression of CNTNAP3 mRNA (PMID 27188386)
- [NOG protein co-treated with Phenylmercuric Acetate co-treated with the compound co-treated with 4-(5-benzo(1,3)dioxol-5-yl-4-pyridin-2-yl-1H-imidazol-2-yl)benzamide] results in increased expression of CNTNAP3 mRNA (PMID 27188386)
- [NOG protein co-treated with trichostatin A co-treated with the compound co-treated with 4-(5-benzo(1,3)dioxol-5-yl-4-pyridin-2-yl-1H-imidazol-2-yl)benzamide] results in decreased expression of CNTNAP3 mRNA (PMID 27188386)
- [NOG protein co-treated with Valproic Acid co-treated with the compound co-treated with 4-(5-benzo(1,3)dioxol-5-yl-4-pyridin-2-yl-1H-imidazol-2-yl)benzamide] results in decreased expression of CNTNAP3 mRNA (PMID 27188386)
- [NOG protein co-treated with Phenylmercuric Acetate co-treated with the compound co-treated with 4-(5-benzo(1,3)dioxol-5-yl-4-pyridin-2-yl-1H-imidazol-2-yl)benzamide] results in increased expression of CNTNAP3B mRNA (PMID 27188386)
- [NOG protein co-treated with mercuric bromide co-treated with the compound co-treated with 4-(5-benzo(1,3)dioxol-5-yl-4-pyridin-2-yl-1H-imidazol-2-yl)benzamide] results in decreased expression of CNTNAP3P2 mRNA (PMID 27188386)
- [NOG protein co-treated with Phenylmercuric Acetate co-treated with the compound co-treated with 4-(5-benzo(1,3)dioxol-5-yl-4-pyridin-2-yl-1H-imidazol-2-yl)benzamide] results in decreased expression of CNTNAP3P2 mRNA (PMID 27188386)
- [NOG protein co-treated with Phenylmercuric Acetate co-treated with the compound co-treated with 4-(5-benzo(1,3)dioxol-5-yl-4-pyridin-2-yl-1H-imidazol-2-yl)benzamide] results in decreased expression of CNTRL mRNA (PMID 27188386)
- [NOG protein co-treated with trichostatin A co-treated with the compound co-treated with 4-(5-benzo(1,3)dioxol-5-yl-4-pyridin-2-yl-1H-imidazol-2-yl)benzamide] results in decreased expression of CNTRL mRNA (PMID 27188386)
- [NOG protein co-treated with mercuric bromide co-treated with the compound co-treated with 4-(5-benzo(1,3)dioxol-5-yl-4-pyridin-2-yl-1H-imidazol-2-yl)benzamide] results in increased expression of COA1 mRNA (PMID 27188386)
- [NOG protein co-treated with Panobinostat co-treated with the compound co-treated with 4-(5-benzo(1,3)dioxol-5-yl-4-pyridin-2-yl-1H-imidazol-2-yl)benzamide] results in increased expression of COA1 mRNA (PMID 27188386)
- [NOG protein co-treated with p-Chloromercuribenzoic Acid co-treated with the compound co-treated with 4-(5-benzo(1,3)dioxol-5-yl-4-pyridin-2-yl-1H-imidazol-2-yl)benzamide] results in increased expression of COA1 mRNA (PMID 27188386)
- [NOG protein co-treated with Phenylmercuric Acetate co-treated with the compound co-treated with 4-(5-benzo(1,3)dioxol-5-yl-4-pyridin-2-yl-1H-imidazol-2-yl)benzamide] results in increased expression of COA1 mRNA (PMID 27188386)
- [NOG protein co-treated with Valproic Acid co-treated with the compound co-treated with 4-(5-benzo(1,3)dioxol-5-yl-4-pyridin-2-yl-1H-imidazol-2-yl)benzamide] results in increased expression of COA1 mRNA (PMID 27188386)
- [NOG protein co-treated with belinostat co-treated with the compound co-treated with 4-(5-benzo(1,3)dioxol-5-yl-4-pyridin-2-yl-1H-imidazol-2-yl)benzamide] results in increased expression of COBL mRNA (PMID 27188386)
- [NOG protein co-treated with entinostat co-treated with the compound co-treated with 4-(5-benzo(1,3)dioxol-5-yl-4-pyridin-2-yl-1H-imidazol-2-yl)benzamide] results in increased expression of COBL mRNA (PMID 27188386)
- [NOG protein co-treated with methylmercuric chloride co-treated with the compound co-treated with 4-(5-benzo(1,3)dioxol-5-yl-4-pyridin-2-yl-1H-imidazol-2-yl)benzamide] results in increased expression of COBL mRNA (PMID 27188386)
- [NOG protein co-treated with Panobinostat co-treated with the compound co-treated with 4-(5-benzo(1,3)dioxol-5-yl-4-pyridin-2-yl-1H-imidazol-2-yl)benzamide] results in increased expression of COBL mRNA (PMID 27188386)
- [NOG protein co-treated with trichostatin A co-treated with the compound co-treated with 4-(5-benzo(1,3)dioxol-5-yl-4-pyridin-2-yl-1H-imidazol-2-yl)benzamide] results in increased expression of COBL mRNA (PMID 27188386)
- [NOG protein co-treated with Valproic Acid co-treated with the compound co-treated with 4-(5-benzo(1,3)dioxol-5-yl-4-pyridin-2-yl-1H-imidazol-2-yl)benzamide] results in increased expression of COBL mRNA (PMID 27188386)
- [NOG protein co-treated with Panobinostat co-treated with the compound co-treated with 4-(5-benzo(1,3)dioxol-5-yl-4-pyridin-2-yl-1H-imidazol-2-yl)benzamide] results in increased expression of COBLL1 mRNA (PMID 27188386)
- [NOG protein co-treated with Phenylmercuric Acetate co-treated with the compound co-treated with 4-(5-benzo(1,3)dioxol-5-yl-4-pyridin-2-yl-1H-imidazol-2-yl)benzamide] results in increased expression of COBLL1 mRNA (PMID 27188386)
- [NOG protein co-treated with trichostatin A co-treated with the compound co-treated with 4-(5-benzo(1,3)dioxol-5-yl-4-pyridin-2-yl-1H-imidazol-2-yl)benzamide] results in increased expression of COBLL1 mRNA (PMID 27188386)
- [NOG protein co-treated with Valproic Acid co-treated with the compound co-treated with 4-(5-benzo(1,3)dioxol-5-yl-4-pyridin-2-yl-1H-imidazol-2-yl)benzamide] results in increased expression of COBLL1 mRNA (PMID 27188386)
- [NOG protein co-treated with Phenylmercuric Acetate co-treated with the compound co-treated with 4-(5-benzo(1,3)dioxol-5-yl-4-pyridin-2-yl-1H-imidazol-2-yl)benzamide] results in decreased expression of COCH mRNA (PMID 27188386)
- [NOG protein co-treated with trichostatin A co-treated with the compound co-treated with 4-(5-benzo(1,3)dioxol-5-yl-4-pyridin-2-yl-1H-imidazol-2-yl)benzamide] results in decreased expression of COCH mRNA (PMID 27188386)
- [NOG protein co-treated with Vorinostat co-treated with the compound co-treated with 4-(5-benzo(1,3)dioxol-5-yl-4-pyridin-2-yl-1H-imidazol-2-yl)benzamide] results in decreased expression of COCH mRNA (PMID 27188386)
- [NOG protein co-treated with entinostat co-treated with the compound co-treated with 4-(5-benzo(1,3)dioxol-5-yl-4-pyridin-2-yl-1H-imidazol-2-yl)benzamide] results in decreased expression of COL11A1 mRNA (PMID 27188386)
- [NOG protein co-treated with mercuric bromide co-treated with the compound co-treated with 4-(5-benzo(1,3)dioxol-5-yl-4-pyridin-2-yl-1H-imidazol-2-yl)benzamide] results in increased expression of COL11A1 mRNA (PMID 27188386)
- [NOG protein co-treated with Phenylmercuric Acetate co-treated with the compound co-treated with 4-(5-benzo(1,3)dioxol-5-yl-4-pyridin-2-yl-1H-imidazol-2-yl)benzamide] results in increased expression of COL11A1 mRNA (PMID 27188386)
- [NOG protein co-treated with Valproic Acid co-treated with the compound co-treated with 4-(5-benzo(1,3)dioxol-5-yl-4-pyridin-2-yl-1H-imidazol-2-yl)benzamide] results in increased expression of COL11A1 mRNA (PMID 27188386)
- [NOG protein co-treated with trichostatin A co-treated with the compound co-treated with 4-(5-benzo(1,3)dioxol-5-yl-4-pyridin-2-yl-1H-imidazol-2-yl)benzamide] results in increased expression of COL11A2 mRNA (PMID 27188386)
- [NOG protein co-treated with Valproic Acid co-treated with the compound co-treated with 4-(5-benzo(1,3)dioxol-5-yl-4-pyridin-2-yl-1H-imidazol-2-yl)benzamide] results in increased expression of COL11A2 mRNA (PMID 27188386)
- [NOG protein co-treated with Vorinostat co-treated with the compound co-treated with 4-(5-benzo(1,3)dioxol-5-yl-4-pyridin-2-yl-1H-imidazol-2-yl)benzamide] results in increased expression of COL11A2 mRNA (PMID 27188386)
- [NOG protein co-treated with mercuric bromide co-treated with the compound co-treated with 4-(5-benzo(1,3)dioxol-5-yl-4-pyridin-2-yl-1H-imidazol-2-yl)benzamide] results in increased expression of COL12A1 mRNA (PMID 27188386)
- [NOG protein co-treated with Phenylmercuric Acetate co-treated with the compound co-treated with 4-(5-benzo(1,3)dioxol-5-yl-4-pyridin-2-yl-1H-imidazol-2-yl)benzamide] results in increased expression of COL12A1 mRNA (PMID 27188386)
- [NOG protein co-treated with Valproic Acid co-treated with the compound co-treated with 4-(5-benzo(1,3)dioxol-5-yl-4-pyridin-2-yl-1H-imidazol-2-yl)benzamide] results in increased expression of COL12A1 mRNA (PMID 27188386)
- [NOG protein co-treated with entinostat co-treated with the compound co-treated with 4-(5-benzo(1,3)dioxol-5-yl-4-pyridin-2-yl-1H-imidazol-2-yl)benzamide] results in increased expression of COL13A1 mRNA (PMID 27188386)
- [NOG protein co-treated with Phenylmercuric Acetate co-treated with the compound co-treated with 4-(5-benzo(1,3)dioxol-5-yl-4-pyridin-2-yl-1H-imidazol-2-yl)benzamide] results in decreased expression of COL13A1 mRNA (PMID 27188386)
- [NOG protein co-treated with trichostatin A co-treated with the compound co-treated with 4-(5-benzo(1,3)dioxol-5-yl-4-pyridin-2-yl-1H-imidazol-2-yl)benzamide] results in increased expression of COL13A1 mRNA (PMID 27188386)
- [NOG protein co-treated with Valproic Acid co-treated with the compound co-treated with 4-(5-benzo(1,3)dioxol-5-yl-4-pyridin-2-yl-1H-imidazol-2-yl)benzamide] results in increased expression of COL13A1 mRNA (PMID 27188386)
- [NOG protein co-treated with Vorinostat co-treated with the compound co-treated with 4-(5-benzo(1,3)dioxol-5-yl-4-pyridin-2-yl-1H-imidazol-2-yl)benzamide] results in increased expression of COL13A1 mRNA (PMID 27188386)
- [NOG protein co-treated with entinostat co-treated with the compound co-treated with 4-(5-benzo(1,3)dioxol-5-yl-4-pyridin-2-yl-1H-imidazol-2-yl)benzamide] results in increased expression of COL14A1 mRNA (PMID 27188386)
- [NOG protein co-treated with Panobinostat co-treated with the compound co-treated with 4-(5-benzo(1,3)dioxol-5-yl-4-pyridin-2-yl-1H-imidazol-2-yl)benzamide] results in increased expression of COL14A1 mRNA (PMID 27188386)
- [NOG protein co-treated with Valproic Acid co-treated with the compound co-treated with 4-(5-benzo(1,3)dioxol-5-yl-4-pyridin-2-yl-1H-imidazol-2-yl)benzamide] results in increased expression of COL14A1 mRNA (PMID 27188386)
- [NOG protein co-treated with Phenylmercuric Acetate co-treated with the compound co-treated with 4-(5-benzo(1,3)dioxol-5-yl-4-pyridin-2-yl-1H-imidazol-2-yl)benzamide] results in increased expression of COL18A1 mRNA (PMID 27188386)
- [NOG protein co-treated with entinostat co-treated with the compound co-treated with 4-(5-benzo(1,3)dioxol-5-yl-4-pyridin-2-yl-1H-imidazol-2-yl)benzamide] results in increased expression of COL1A1 mRNA (PMID 27188386)
- [NOG protein co-treated with mercuric bromide co-treated with the compound co-treated with 4-(5-benzo(1,3)dioxol-5-yl-4-pyridin-2-yl-1H-imidazol-2-yl)benzamide] results in increased expression of COL1A1 mRNA (PMID 27188386)
- [NOG protein co-treated with methylmercuric chloride co-treated with the compound co-treated with 4-(5-benzo(1,3)dioxol-5-yl-4-pyridin-2-yl-1H-imidazol-2-yl)benzamide] results in increased expression of COL1A1 mRNA (PMID 27188386)
- [NOG protein co-treated with Panobinostat co-treated with the compound co-treated with 4-(5-benzo(1,3)dioxol-5-yl-4-pyridin-2-yl-1H-imidazol-2-yl)benzamide] results in increased expression of COL1A1 mRNA (PMID 27188386)
- [NOG protein co-treated with Phenylmercuric Acetate co-treated with the compound co-treated with 4-(5-benzo(1,3)dioxol-5-yl-4-pyridin-2-yl-1H-imidazol-2-yl)benzamide] results in increased expression of COL1A1 mRNA (PMID 27188386)
- [NOG protein co-treated with trichostatin A co-treated with the compound co-treated with 4-(5-benzo(1,3)dioxol-5-yl-4-pyridin-2-yl-1H-imidazol-2-yl)benzamide] results in increased expression of COL1A1 mRNA (PMID 27188386)
- [NOG protein co-treated with Valproic Acid co-treated with the compound co-treated with 4-(5-benzo(1,3)dioxol-5-yl-4-pyridin-2-yl-1H-imidazol-2-yl)benzamide] results in increased expression of COL1A1 mRNA (PMID 27188386)
- [NOG protein co-treated with belinostat co-treated with the compound co-treated with 4-(5-benzo(1,3)dioxol-5-yl-4-pyridin-2-yl-1H-imidazol-2-yl)benzamide] results in increased expression of COL1A2 mRNA (PMID 27188386)
- [NOG protein co-treated with entinostat co-treated with the compound co-treated with 4-(5-benzo(1,3)dioxol-5-yl-4-pyridin-2-yl-1H-imidazol-2-yl)benzamide] results in increased expression of COL1A2 mRNA (PMID 27188386)
- [NOG protein co-treated with mercuric bromide co-treated with the compound co-treated with 4-(5-benzo(1,3)dioxol-5-yl-4-pyridin-2-yl-1H-imidazol-2-yl)benzamide] results in increased expression of COL1A2 mRNA (PMID 27188386)
- [NOG protein co-treated with methylmercuric chloride co-treated with the compound co-treated with 4-(5-benzo(1,3)dioxol-5-yl-4-pyridin-2-yl-1H-imidazol-2-yl)benzamide] results in increased expression of COL1A2 mRNA (PMID 27188386)
- [NOG protein co-treated with Panobinostat co-treated with the compound co-treated with 4-(5-benzo(1,3)dioxol-5-yl-4-pyridin-2-yl-1H-imidazol-2-yl)benzamide] results in increased expression of COL1A2 mRNA (PMID 27188386)
- [NOG protein co-treated with p-Chloromercuribenzoic Acid co-treated with the compound co-treated with 4-(5-benzo(1,3)dioxol-5-yl-4-pyridin-2-yl-1H-imidazol-2-yl)benzamide] results in increased expression of COL1A2 mRNA (PMID 27188386)
- [NOG protein co-treated with Phenylmercuric Acetate co-treated with the compound co-treated with 4-(5-benzo(1,3)dioxol-5-yl-4-pyridin-2-yl-1H-imidazol-2-yl)benzamide] results in increased expression of COL1A2 mRNA (PMID 27188386)
- [NOG protein co-treated with trichostatin A co-treated with the compound co-treated with 4-(5-benzo(1,3)dioxol-5-yl-4-pyridin-2-yl-1H-imidazol-2-yl)benzamide] results in increased expression of COL1A2 mRNA (PMID 27188386)
- [NOG protein co-treated with Valproic Acid co-treated with the compound co-treated with 4-(5-benzo(1,3)dioxol-5-yl-4-pyridin-2-yl-1H-imidazol-2-yl)benzamide] results in increased expression of COL1A2 mRNA (PMID 27188386)
- [NOG protein co-treated with Vorinostat co-treated with the compound co-treated with 4-(5-benzo(1,3)dioxol-5-yl-4-pyridin-2-yl-1H-imidazol-2-yl)benzamide] results in increased expression of COL1A2 mRNA (PMID 27188386)
- [NOG protein co-treated with entinostat co-treated with the compound co-treated with 4-(5-benzo(1,3)dioxol-5-yl-4-pyridin-2-yl-1H-imidazol-2-yl)benzamide] results in increased expression of COL21A1 mRNA (PMID 27188386)
- [NOG protein co-treated with Panobinostat co-treated with the compound co-treated with 4-(5-benzo(1,3)dioxol-5-yl-4-pyridin-2-yl-1H-imidazol-2-yl)benzamide] results in increased expression of COL21A1 mRNA (PMID 27188386)
- [NOG protein co-treated with Phenylmercuric Acetate co-treated with the compound co-treated with 4-(5-benzo(1,3)dioxol-5-yl-4-pyridin-2-yl-1H-imidazol-2-yl)benzamide] results in increased expression of COL21A1 mRNA (PMID 27188386)
- [NOG protein co-treated with trichostatin A co-treated with the compound co-treated with 4-(5-benzo(1,3)dioxol-5-yl-4-pyridin-2-yl-1H-imidazol-2-yl)benzamide] results in increased expression of COL21A1 mRNA (PMID 27188386)
- [NOG protein co-treated with Valproic Acid co-treated with the compound co-treated with 4-(5-benzo(1,3)dioxol-5-yl-4-pyridin-2-yl-1H-imidazol-2-yl)benzamide] results in increased expression of COL21A1 mRNA (PMID 27188386)

Compound: dorsomorphin (MeSH C516138)
